MetaCyc pathway: superpathway of methanogenesis

35 reactions in ModelSEED biochemistry, ordered through shared intermediates.

1. rxn00173 | acetyl-CoA:phosphate acetyltransferase | Phosphate + Acetyl-CoA <=> CoA + Acetylphosphate | EC 2.3.1.8; dG'0 2.9 +/- 0.2 kcal/mol (openTECR)
2. rxn00225 | ATP:acetate phosphotransferase | ATP + Acetate <=> ADP + Acetylphosphate | EC 2.7.2.1, 2.7.2.15; dG'0 3.2 +/- 0.4 kcal/mol (openTECR)
3. rxn02480 | 5,10-Methenyltetrahydromethanopterin 10-hydrolase (decyclizing) | H2O + 5,10-Methenyltetrahydromethanopterin <=> H+ + 5-Formyl-H4MPT | EC 3.5.4.27
4. rxn06696 | hydrogen:N5,N10-methenyltetraydromethanopterin oxidoreductase | 5,10-Methenyltetrahydromethanopterin + H2 <=> H+ + 5,10-Methylenetetrahydromethanopterin | EC 1.12.98.2
5. rxn19729 | formylmethanofuran:(acceptor) oxidoreductase | H2O + Acceptor + Formyl-methanofurans <=> CO2 + 4 H+ + Donor-H2 + Methanofurans | EC 1.2.99.5
6. rxn46184 | unnamed reaction | H2O + Formyl-methanofurans + 2 Oxidized-ferredoxins <=> CO2 + H+ + Methanofurans + 2 Reduced-ferredoxins | EC 1.2.7.12
7. rxn03020 | 5-Methyl-5,6,7,8-tetrahydromethanopterin:2-mercaptoethanesulfonate 2-methyltransferas | CoM + 5-Methyl-H4MPT => H4MPT + Methyl CoM | EC 2.1.1.86
8. rxn03127 | 2-(Methylthio)ethanesulfonate:N-(7-thioheptanoyl)-3-O-phosphothreonine S-(2-sulfoethyl)thiotransferase | Methyl CoM + HTP <=> Methane + CoM-S-S-CoB | EC 2.8.4.1
9. rxn17208 | carbon-monoxide dehydrogenase (ferredoxin) | H2O + CO + Oxidized-ferredoxins <=> CO2 + 3 H+ + Reduced-ferredoxins | EC 1.2.7.4
10. rxn17445 | formylmethanofuran-tetrahydromethanopterin formyltransferase | H+ + H4MPT + Formyl-methanofurans <=> 5-Formyl-H4MPT + Methanofurans | EC 2.3.1.101
11. rxn19033 | acetyl-CoA:corrinoid protein O-acetyltransferase | Acetyl-CoA + Corrinoid-Fe-S-proteins <=> CoA + CO + Methylated-corrinoid-Fe-S-Proteins | EC 2.3.1.169
12. rxn23239 | 5-methyltetrahydrosarcinapterin:corrinoid/iron-sulfur protein Co-methyltransferase | tetrahydrosarcinapterin + Methylated-corrinoid-Fe-S-Proteins <=> 5-Methyl-H4SPT + Corrinoid-Fe-S-proteins | EC 2.1.1.245
13. rxn20216 | MTRMBARK-RXN.c | CoM + 5-Methyl-H4SPT => Methyl CoM + tetrahydrosarcinapterin | EC 2.1.1.-
14. rxn41845 | unnamed reaction | tetrahydrosarcinapterin + Methylated-corrinoid-Fe-S-Proteins <=> H+ + 5-Methyl-H4SPT + MTAC | EC 2.1.1.245
15. rxn24606 | methanol-corrinoid protein Co-methyltransferase | H+ + Methanol + MTAC <=> H2O + METHYL-MTAC | EC 2.1.1.90
16. rxn24607 | [methyl-Co(III) methanol-specific corrinoid protein]:coenzyme M methyltransferase | CoM + METHYL-MTAC <=> H+ + Methyl CoM + MTAC | EC 2.1.1.246
17. rxn46111 | unnamed reaction | Acetyl-CoA + 2 H+ + MTAC <=> CoA + CO + Methylated-corrinoid-Fe-S-Proteins | EC 2.3.1.169
18. rxn40505 | unnamed reaction | H2O + CO + 2 Oxidized-ferredoxins <=> CO2 + 3 H+ + 2 Reduced-ferredoxins | EC 1.2.7.4
19. rxn20192 | methylene-H4MPT reductase | 5-Methyl-H4MPT + Oxidized-Factor-F420 <=> 5,10-Methylenetetrahydromethanopterin + Reduced-Factor-F420 | EC 1.5.98.2, 1.5.99.11
20. rxn24608 | methylamine-corrinoid protein Co-methyltransferase | H+ + Methanamine + MtmC-Proteins <=> NH3 + Methylated-MtmC-Proteins | EC 2.1.1.248
21. rxn24609 | [methyl-Co(III) methylamine-specific corrinoid protein]:coenzyme M methyltransferase | CoM + Methylated-MtmC-Proteins <=> H+ + Methyl CoM + MtmC-Proteins | EC 2.1.1.247
22. rxn44637 | unnamed reaction | H+ + Methanamine + MtmC-Proteins <=> NH3 | EC 2.1.1.248
23. rxn24610 | dimethylamine-corrinoid protein Co-methyltransferase | H+ + (CH3)2NH + MtbC-Proteins <=> Methanamine + Methylated-MtbC-Proteins | EC 2.1.1.249
24. rxn24611 | RXN-8101.c | CoM + Methylated-MtbC-Proteins <=> H+ + Methyl CoM + MtbC-Proteins | EC 2.1.1.247
25. rxn43513 | unnamed reaction | H+ + (CH3)2NH + MtbC-Proteins <=> Methanamine | EC 2.1.1.249
26. rxn24612 | trimethylamine-corrinoid protein Co-methyltransferase | H+ + (CH3)3N + MttC-Proteins <=> (CH3)2NH + Methylated-MttC-Proteins | EC 2.1.1.250
27. rxn24613 | RXN-8103.c | CoM + Methylated-MttC-Proteins <=> H+ + Methyl CoM + MttC-Proteins | EC 2.1.1.247
28. rxn45673 | unnamed reaction | H+ + (CH3)3N + MttC-Proteins <=> (CH3)2NH | EC 2.1.1.250
29. rxn41099 | unnamed reaction | CoM + METHYL-MTAC <=> H+ + MTAC | EC 2.1.1.246
30. rxn46777 | unnamed reaction | H+ + Methanol + MTAC <=> H2O
31. rxn43895 | unnamed reaction | CoM + Methylated-MtbC-Proteins <=> H+ + MtbC-Proteins | EC 2.1.1.247
32. rxn44838 | unnamed reaction | H+ + H4MPT + Formyl-methanofurans <=> Methanofurans | EC 2.3.1.101
33. rxn45838 | unnamed reaction | H4MPT => CoM + 5-Methyl-H4MPT | EC 2.1.1.86
34. rxn46853 | unnamed reaction | CoM + Methylated-MtmC-Proteins <=> H+ + MtmC-Proteins
35. rxn48375 | unnamed reaction | CoM + Methylated-MttC-Proteins <=> H+ + MttC-Proteins

Classes: Anaerobic Respiration; ; Generation of Precursor Metabolite and Energy

Contained in: Methanogenesis

Contains: acetate and ATP formation from acetyl-CoA I; methanogenesis from acetate; methanogenesis from dimethylamine; methanogenesis from H2 and CO2; methanogenesis from methanol; methanogenesis from methylamine; methanogenesis from trimethylamine; methyl-coenzyme M reduction to methane